Organism: Arabidopsis thaliana (Mouse-ear cress)

Member: Thymidylate kinase, gene ZEU1 (At5g59440), UniProt Q0WW55, EC 2.7.4.9
  dTMP + ATP = dTDP + ADP [RHEA:13517]
  Location: [Isoform 1]: Mitochondrion. [Isoform 2]: Cytoplasm. Nucleus, nucleoplasm
  Function: Catalyzes the conversion of dTMP to dTDP (Probable). Involved in the regulation of DNA replication. Is essential to promote the first division of the zygote (PubMed:18036198).
  Evidence for the pathway: curator inference

Pathway: dTTP biosynthesis (pyrimidine metabolism) in Arabidopsis thaliana (Mouse-ear cress).
